Relations of Homo sapiens PSPH in KEGG, through Pathway Commons
These relations were computed from reaction records, so a cited paper may support only one of the underlying steps.

PSPH catalyses a step that precedes the step catalysed by SARS1 [PMID 7540217, 8890909, 9188776, 9431993, 9637248, 12213811]; SARS2 [PMID 9188776, 12213811]; SDS [PMID 2674117, 9188776, 9573387, 12213811, 18342636].